EC 2.5.1.20: rubber cis-polyprenylcistransferase (BRENDA) (part 2 of 2)
Reaction: polycis-polyprenyl diphosphate + isopentenyl diphosphate = diphosphate + a polycis-polyprenyl diphosphate longer by one C5 unit

Protein in Taraxacum kok-saghyz: Russian dandelion [Schmidt 2010]; studied in [Cornish 2012, Post 2012, Niephaus 2019]
Natural substrates and products in Taraxacum kok-saghyz: natural rubber is synthesized by adding activated 2-methyl-1,3-butadiene to the growing chain [Schmidt 2010]; polycis-polyprenyl diphosphate + isopentenyl diphosphate -> diphosphate + a polycis-polyprenyl diphosphate longer by one C5 unit [Cornish 2012, Post 2012]
Substrates and products in Taraxacum kok-saghyz: isopentenyl diphosphate + (E,E)-farnesyl diphosphate + cis-1,4-polyisoprene -> diphosphate + a poly-cis-polyprenyl diphosphate longer by one C5 unit [Schmidt 2010]; assay development for determination of rubber transferase activity in purified rubber particles using photoaffinity-labeled substrate analogues, overview. The molecular weight of the rubber made during in vitro assays is primarily governed by the rate of the chain transfer reaction, that is, the termination and release of an existing rubber polymer molecule, coupled with the initiation of a new molecule in the same active site, the regulation depends strongly upon the identity of substrate and activator, overview [Cornish 2012]
Metals and ions in Taraxacum kok-saghyz: Mg2+ (2 to 5 mM MgCl2 increase 2-methyl-1,3-butadiene incorporation, optimum 4-5 mM, with 7.5 mM decline below the 2 mM value, almost loss of activity with 10 mM MgCl2) [Schmidt 2010]; Mg2+ (increase in in 2-methyl-1,3-butadiene incorporation from 2 up to 5 mM MgCl2, optimum 4-5 mM, with 7.5 mM decline below the 2 mM value, almost loss of activity with 10 mM MgCl2) [Schmidt 2010]; Mg2+ (activates) [Cornish 2012]
KM in Taraxacum kok-saghyz: kinetics analysis, overview [Cornish 2012]
Specific activity in Taraxacum kok-saghyz: 0.0000026 µmol/min/mg (2-methyl-1,3-butadiene incorporation assay with rubber particles, 100 mM Tris-HCl, pH 7.5, 30°C, 2 h) [Schmidt 2010]; 0.000003 µmol/min/mg (2-methyl-1,3-butadiene incorporation assay with rubber particles, 100 mM Tris-HCl, pH 7.5, 30°C, 2 h) [Schmidt 2010]
Function in Taraxacum kok-saghyz: metabolism (enzyme produces very pure poly(cis-1,4-isoprene) and retains its capacity to produce natural rubber ex vivo) [Schmidt 2010]; metabolism (the isoprenoid pathway includes the enzymes that can also compete with rubber transferase for isopentenyl pyrophosphate (monomer), allylic pyrophosphate (initiator), and magnesium ions (activator), overview) [Cornish 2012]; physiological function (the species produce large amounts of high-quality natural rubber in its latex. This high-molecular mass biopolymer consists mainly of poly(cis-1,4-isoprene) and is deposited in rubber particles by particle-bound enzymes that carry out the condensation of isopentenyl diphosphate units. Large polymer formation is carried out by the chain-elongating enzyme cis-prenyltransferase, CPT) [Post 2012]; malfunction (knockdown of the gene for subunit TkCPTL1 leads to abolished poly(cis-1,4-isoprene) synthesis) [Niephaus 2019]
Localisation in Taraxacum kok-saghyz: cytoplasm (at the surface of cytoplasmic rubber particles) [Cornish 2012]; membrane (bound) [Cornish 2012]
Source tissue in Taraxacum kok-saghyz: latex [Schmidt 2010]; only minimally expressed in leaves, pedicels, and roots [Schmidt 2010]; latex (the milky cytoplasm of specialized cells known as laticifers) [Post 2012]; latex (predominantly expressed in latex) [Niephaus 2019]
Variants in Taraxacum kok-saghyz: complementation of enzyme deficient Saccharomyces by each Taraxacum kok-saghyz rubber transferase enzyme, protein extracts from protoplasts expressing recombinant enzyme show high activities of each isozyme [Schmidt 2010]
Subunits in Taraxacum kok-saghyz: an active rubber transferase heteromer requires a cisPT subunit (CPT) as well as a CPT-like subunit (CPTL), of which T. koksaghyz has two homologous forms: TkCPTL1 and TkCPTL2, which potentially associate with the rubber transferase complex. TkCPTL1 is a necessary component of the rubber transferase complex promoting natural rubber biosynthesis, whereas TkCPTL2 is dispensable for polymer formation [Niephaus 2019]
Molecular weight in Taraxacum kok-saghyz: 32000 Da (SDS-PAGE, TkCPT1) [Schmidt 2010]; 32000 Da (SDS-PAGE, TkCPT2) [Schmidt 2010]; 34000 Da (SDS-PAGE, TkCPT3) [Schmidt 2010]
Cloning in Taraxacum kok-saghyz: expression in Saccharomyces cerevisiae SNH23-D7 (temperature sensitive mutant strain for dehydrodoichyl diphosphate synthase) or Nicotiana tabacum protoplasts, enzyme remains fully functional, and expression in Escherichai coli BL21 for sequencing and Western blot analysis with antibodies [Schmidt 2010]
Purification in Taraxacum kok-saghyz: purification of rubber particles containing the enzyme by harvesting latex from petioles of roots, separating latex fractions by centrifugation with extraction buffer (100 mM Tris-HCl, pH 7.8, 350 mM sorbitol, 10 mM NaCl, 5 mM MgCl2, 5 mM DTT), rubber phase is further centrifuged, washed with buffer and used for enzyme assays [Schmidt 2010]
Application in Taraxacum kok-saghyz: molecular biology (model for rubber biosynthesis) [Schmidt 2010]
Names used in Taraxacum kok-saghyz: cis-1,4-polyprenylcistransferase [Schmidt 2010]; cis-prenyltransferase [Schmidt 2010]; rubber transferase [Schmidt 2010, Cornish 2012]; TkCPT1 [Schmidt 2010]; TkCPT2 [Schmidt 2010]; TkCPT3 [Schmidt 2010]; cis prenyl transferase [Cornish 2012]; chain-elongating enzyme cis-prenyltransferase [Post 2012]; CPT [Post 2012]; laticifer-specific rubber-forming enzyme [Post 2012]; TkCPTL1 [Niephaus 2019]

Protein in Ficus elastica: studied in [Madhavan 1984, Cornish 1994, Siler 1994, Cornish 1996, Scott 2003, Cornish 2012]
Natural substrates and products in Ficus elastica: polycis-polyprenyl diphosphate + isopentenyl diphosphate -> diphosphate + a polycis-polyprenyl diphosphate longer by one C5 unit [Cornish 2012]
Substrates and products in Ficus elastica: isopentenyl diphosphate + cis-1,4-polyisoprene -> diphosphate + a poly-cis-polyprenyl diphosphate longer by one C5 unit (of rubber particles) [Madhavan 1984]; isopentenyl diphosphate + cis-1,4-polyisoprene -> diphosphate + a poly-cis-polyprenyl diphosphate longer by one C5 unit [Cornish 1994, Siler 1994, Cornish 1996]; isopentenyl diphosphate + farnesyl diphosphate + cis-1,4-polyisoprene -> diphosphate + a poly-cis-polyprenyl diphosphate longer by one C5 unit (an allylic diphosphate e.g. farnesyl diphosphate is required to initiate the biosynthesis of new rubber molecules) [Siler 1994, Cornish 1996]; isopentenyl diphosphate + farnesyl diphosphate -> diphosphate + ? [Scott 2003]; assay development for determination of rubber transferase activity in purified rubber particles using photoaffinity-labeled substrate analogues, overview. The molecular weight of the rubber made during in vitro assays is primarily governed by the rate of the chain transfer reaction, that is, the termination and release of an existing rubber polymer molecule, coupled with the initiation of a new molecule in the same active site, the regulation depends strongly upon the identity of substrate and activator, overview [Cornish 2012]
Metals and ions in Ficus elastica: Mg2+ (required for activity) [Madhavan 1984]; Mg2+ (at 100 mM, maximum of activity) [Scott 2003]; Mn2+ (at 11 mM, maximum of activity) [Scott 2003]; Mg2+ (activates) [Cornish 2012]
Activators (+) in Ficus elastica: glutathione (required for maximal activity) [Madhavan 1984]
Inhibitors (-) in Ficus elastica: EDTA (4 mM, no residual activity) [Scott 2003]
KM in Ficus elastica: 0.0003 mM for farnesyl diphosphate [Cornish 1996]; 0.16 mM for isopentenyl diphosphate [Cornish 1996]; 0.8 mM for farnesyl diphosphate (pH 7.5, 25°C) [Scott 2003]; kinetics analysis, overview [Cornish 2012]
Function in Ficus elastica: metabolism (the isoprenoid pathway includes the enzymes that can also compete with rubber transferase for isopentenyl pyrophosphate (monomer), allylic pyrophosphate (initiator), and magnesium ions (activator), overview) [Cornish 2012]
Localisation in Ficus elastica: particle-bound [Cornish 1994]; particle-bound (buoyant particle-bound rubber transferase) [Cornish 1996]; cytoplasm (at the surface of cytoplasmic rubber particles) [Cornish 2012]; membrane (bound) [Cornish 2012]
Source tissue in Ficus elastica: latex [Cornish 1994]; latex (buoyant particle-bound rubber transferase) [Cornish 1996]
Subunits in Ficus elastica: glycoprotein LPR may contain the cis-transferase active site [Cornish 1994]
Molecular weight in Ficus elastica: a large protein complex of 450000 Da may play a role in rubber transferase activity [Siler 1994]
Temperature optimum in Ficus elastica: 30 °C (assay at) [Madhavan 1984]
pH stability in Ficus elastica: 4-9 (maximal stability at pH 7) [Cornish 1996]
Names used in Ficus elastica: cis prenyl transferase [Cornish 2012]; rubber transferase [Cornish 2012]

Protein in Lactuca sativa: cultivar Salinas [Bushman 2006]; A0A0A0QMT0 [Qu 2015]
Natural substrates and products in Lactuca sativa: polycis-polyprenyl diphosphate + isopentenyl diphosphate -> diphosphate + a polycis-polyprenyl diphosphate longer by one C5 unit [Qu 2015]
Substrates and products in Lactuca sativa: isopentenyl diphosphate + farnesyl diphosphate + cis-1,4-polyisoprene -> diphosphate + a poly-cis-polyprenyl diphosphate longer by one C5 unit [Bushman 2006]
Expression in Lactuca sativa: up-regulated (the enzyme shows the highest level of expression in the latex of the flowering stage) [Qu 2015]
Localisation in Lactuca sativa: endoplasmic reticulum [Qu 2015]
Source tissue in Lactuca sativa: latex [Bushman 2006, Qu 2015]; leaf [Bushman 2006]; stem [Bushman 2006]
Cloning in Lactuca sativa: expressed in Escherichia coli BL21AI cells and in Nicotiana tabacum leaves [Qu 2015]
Purification in Lactuca sativa: Ni-NTA resin column chromatography [Qu 2015]
Names used in Lactuca sativa: rubber transferase [Bushman 2006]; cis-prenyl transferase [Qu 2015]; CPT3 [Qu 2015]

Protein in Taraxacum brevicorniculatum: isozymes TbCPT1, TbCPT2, and TbCPT3 [Post 2012]
Natural substrates and products in Taraxacum brevicorniculatum: polycis-polyprenyl diphosphate + isopentenyl diphosphate -> diphosphate + a polycis-polyprenyl diphosphate longer by one C5 unit [Post 2012]
Function in Taraxacum brevicorniculatum: malfunction (CPT-RNAi plants indicate a significant reduction in rubber biosynthesis and a corresponding 50% increase in the levels of triterpenes and inulin, the primary storage carbohydrate compared to wild-type plants. The laticifers in CPT-RNAi plants contained fewer and smaller rubber particles than wild-type laticifers. And a decrease is noted in the activity of hydroxymethylglutaryl-CoA reductase, a key enzyme in the mevalonate pathway, reflecting homeostatic control of the isopentenyl diphosphate pool, CPT RNAi silencing phenotypes, overview) [Post 2012]; physiological function (the species produce large amounts of high-quality natural rubber in its latex. This high-molecular mass biopolymer consists mainly of poly(cis-1,4-isoprene) and is deposited in rubber particles by particle-bound enzymes that carry out the condensation of isopentenyl diphosphate units. Large polymer formation is carried out by the chain-elongating enzyme cis-prenyltransferase, CPT) [Post 2012]
Expression in Taraxacum brevicorniculatum: down-regulated (CPT expression is reduced by laticifer-specific RNA interference, CPT-RNAi) [Post 2012]
Source tissue in Taraxacum brevicorniculatum: latex (the milky cytoplasm of specialized cells known as laticifers) [Post 2012]
Variants in Taraxacum brevicorniculatum: CPT-RNAi plants show a significant reduction in rubber biosynthesis and a corresponding 50% increase in the levels of triterpenes and the main storage carbohydrate, inulin [Post 2012]
Cloning in Taraxacum brevicorniculatum: expression of isozymes TbCPT1, TbCPT2, and TbCPT3 associated with rubber particles in transgenic Taraxacum brevicorniculatum plants [Post 2012]
Names used in Taraxacum brevicorniculatum: chain-elongating enzyme cis-prenyltransferase [Post 2012]; CPT [Post 2012]; laticifer-specific rubber-forming enzyme [Post 2012]

Protein in Ficus carica: studied in [Kang 2000]
Substrates and products in Ficus carica: isopentenyl diphosphate + cis-1,4-polyisoprene -> diphosphate + a poly-cis-polyprenyl diphosphate longer by one C5 unit [Kang 2000]; isopentenyl diphosphate + farnesyl diphosphate + cis-1,4-polyisoprene -> diphosphate + a poly-cis-polyprenyl diphosphate longer by one C5 unit (an allylic diphosphate e.g. farnesyl diphosphate is required to initiate the biosynthesis of new rubber molecules) [Kang 2000]
Metals and ions in Ficus carica: Mg2+ (required for activity) [Kang 2000]; Mg2+ (maximal activity at 1 mM, inhibition above 10 mM) [Kang 2000]
Activators (+) in Ficus carica: EDTA (approx. 3.5fold activation at 20 mM) [Kang 2000]
KM in Ficus carica: 0.0028 mM for farnesyl diphosphate [Kang 2000]; 0.228 mM for isopentenyl diphosphate [Kang 2000]
Localisation in Ficus carica: particle-bound (associated with rubber particles) [Kang 2000]
Source tissue in Ficus carica: latex (associated with rubber particles) [Kang 2000]

Protein in Euphorbia lactiflua / Helianthus annuus: studied in [Cornish 2012]
Natural substrates and products in Euphorbia lactiflua / Helianthus annuus: polycis-polyprenyl diphosphate + isopentenyl diphosphate -> diphosphate + a polycis-polyprenyl diphosphate longer by one C5 unit [Cornish 2012]
Substrates and products in Euphorbia lactiflua / Helianthus annuus: assay development for determination of rubber transferase activity in purified rubber particles using photoaffinity-labeled substrate analogues, overview. The molecular weight of the rubber made during in vitro assays is primarily governed by the rate of the chain transfer reaction, that is, the termination and release of an existing rubber polymer molecule, coupled with the initiation of a new molecule in the same active site, the regulation depends strongly upon the identity of substrate and activator, overview [Cornish 2012]
Metals and ions in Euphorbia lactiflua / Helianthus annuus: Mg2+ (activates) [Cornish 2012]
KM in Euphorbia lactiflua / Helianthus annuus: kinetics analysis, overview [Cornish 2012]
Function in Euphorbia lactiflua / Helianthus annuus: metabolism (the isoprenoid pathway includes the enzymes that can also compete with rubber transferase for isopentenyl pyrophosphate (monomer), allylic pyrophosphate (initiator), and magnesium ions (activator), overview) [Cornish 2012]
Localisation in Euphorbia lactiflua / Helianthus annuus: cytoplasm (at the surface of cytoplasmic rubber particles) [Cornish 2012]; membrane (bound) [Cornish 2012]
Names used in Euphorbia lactiflua / Helianthus annuus: cis prenyl transferase [Cornish 2012]; rubber transferase [Cornish 2012]

Protein in Lactuca serriola: prickly lettuce [Bushman 2006]
Substrates and products in Lactuca serriola: isopentenyl diphosphate + cis-1,4-polyisoprene -> diphosphate + a poly-cis-polyprenyl diphosphate longer by one C5 unit (with farnesyl diphosphate as initiator molecule) [Bushman 2006]
Source tissue in Lactuca serriola: latex [Bushman 2006]; leaf [Bushman 2006]; stem [Bushman 2006]
Names used in Lactuca serriola: rubber transferase [Bushman 2006]

Protein in Euphorbia tirucalli / Ficus benghalensis / Ficus benjamina / Ficus decora / Ficus deltoidea / Ficus lyrata / Parthenium hysterophorus: studied in [Madhavan 1984]
Substrates and products in Euphorbia tirucalli / Ficus benghalensis / Ficus benjamina / Ficus decora / Ficus deltoidea / Ficus lyrata / Parthenium hysterophorus: isopentenyl diphosphate + cis-1,4-polyisoprene -> diphosphate + a poly-cis-polyprenyl diphosphate longer by one C5 unit (of rubber particles) [Madhavan 1984]
Metals and ions in Euphorbia tirucalli / Ficus benghalensis / Ficus benjamina / Ficus decora / Ficus deltoidea / Ficus lyrata / Parthenium hysterophorus: Mg2+ (required for activity) [Madhavan 1984]
Activators (+) in Euphorbia tirucalli / Ficus benghalensis / Ficus benjamina / Ficus decora / Ficus deltoidea / Ficus lyrata / Parthenium hysterophorus: glutathione (required for maximal activity) [Madhavan 1984]
Temperature optimum in Euphorbia tirucalli / Ficus benghalensis / Ficus benjamina / Ficus decora / Ficus deltoidea / Ficus lyrata / Parthenium hysterophorus: 30 °C (assay at) [Madhavan 1984]

Protein in Euphorbia characias: K4HWU2 [Spano 2015]
Source tissue in Euphorbia characias: latex [Spano 2015]
Subunits in Euphorbia characias: x * 37000, SDS-PAGE [Spano 2015]
Molecular weight in Euphorbia characias: 37000 Da (x * 37000, SDS-PAGE) [Spano 2015]
Names used in Euphorbia characias: rubber transferase [Spano 2015]

References:
[Madhavan 1984] Madhavan, S.; Benedict, C.R. Isopentenyl pyrophosphate cis-1,4-polyisoprenyl transferase from guayule (Parthernium argentatum gray) (1984), Plant Physiol., 75, 908-913.
[Cornish 1994] Cornish, K.; Siler, D.J.; Grosjean, K.K. Immunoinhibition of rubber particle-bound cis-prenyl transferases in Ficus elastica and Parthenium argentatum (1994), Phytochemistry, 35, 1425-1428.
[Siler 1994] Siler, D.J.; Cornish, k. Identification of Parthenium argentatum rubber particle proteins immunoprecipitated by an antibody that specifically inhibits rubber transferase activity (1994), Phytochemistry, 36, 623-627.
[Cornish 1996] Cornish, K.; Siler, D.J. Characterization of cis-prenyl transferase activity localized in a buoyant fraction of rubber particles from Ficus elastica latex (1996), Plant Physiol. Biochem., 34, 377-384.
[Kang 2000] Kang, H.; Kang, M.Y.; Han, K.H. Identification of natural rubber and characterization of rubber biosynthetic activity in fig tree (2000), Plant Physiol., 123, 1133-1142.
[Scott 2003] Scott, D.J.; da Costa, B.M.; Espy, S.C.; Keasling, J.D.; Cornish, K. Activation and inhibition of rubber transferases by metal cofactors and pyrophosphate substrates (2003), Phytochemistry, 64, 123-134.
[Bushman 2006] Bushman, B.S.; Scholte, A.A.; Cornish, K.; Scott, D.J.; Brichta, J.L.; Vederas, J.C.; Ochoa, O.; Michelmore, R.W.; Shintani, D.K.; Knapp, S.J. Identification and comparison of natural rubber from two Lactuca species (2006), Phytochemistry, 67, 2590-2596.
[Schmidt 2010] Schmidt, T.; Lenders, M.; Hillebrand, A.; van Deenen, N.; Munt, O.; Reichelt, R.; Eisenreich, W.; Fischer, R.; Pruefer, D.; Gronover, C.S. Characterization of rubber particles and rubber chain elongation in Taraxacum kok-saghyz (2010), BMC Biochem., 11, 11.
[Cornish 2012] Cornish, K.; Xie, W. Natural rubber biosynthesis in plants: rubber transferase (2012), Methods Enzymol., 515, 63-82.
[Post 2012] Post, J.; van Deenen, N.; Fricke, J.; Kowalski, N.; Wurbs, D.; Schaller, H.; Eisenreich, W.; Huber, C.; Twyman, R.M.; Pruefer, D.; Gronover, C.S. Laticifer-specific cis-prenyltransferase silencing affects the rubber, triterpene, and inulin content of Taraxacum brevicorniculatum (2012), Plant Physiol., 158, 1406-1417.
[Qu 2015] Qu, Y.; Chakrabarty, R.; Tran, H.T.; Kwon, E.J.; Kwon, M.; Nguyen, T.D.; Ro, D.K. A lettuce (Lactuca sativa) homolog of human Nogo-B receptor interacts with cis-prenyltransferase and is necessary for natural rubber biosynthesis (2015), J. Biol. Chem., 290, 1898-1914.
[Spano 2015] Spano, D.; Pintus, F.; Esposito, F.; Loche, D.; Floris, G.; Medda, R. Euphorbia characias latex: micromorphology of rubber particles and rubber transferase activity (2015), Plant Physiol. Biochem., 87, 26-34.
[Niephaus 2019] Niephaus, E.; Mueller, B.; van Deenen, N.; Lassowskat, I.; Bonin, M.; Finkemeier, I.; Pruefer, D.; Schulze Gronover, C. Uncovering mechanisms of rubber biosynthesis in Taraxacum koksaghyz - role of cis-prenyltransferase-like 1 protein (2019), Plant J., 100, 591-609 .